Relations of Homo sapiens UFSP1 in Comparative Toxicogenomics Database, through Pathway Commons

UFSP1 is affected by BKM120 [PMID 36139627]; benzo[a]pyrene [PMID 27901495]; dimethyl sulfoxide [PMID 24834073]; iron dichloride [PMID 35984750]; sotorasib [PMID 36139627]; sunitinib [PMID 31533062]; trametinib [PMID 36139627]; urethane [PMID 28818685]; valproic acid [PMID 29154799].